Type: synthetic organic, approved drug

Targets:
Glycine Receptor (All subtypes) (agonist, irreversible agonist; pEC50 6.4; human; PMID 11278873)
nicotinic acetylcholine receptor α7 subunit [CHRNA7] (allosteric modulator, positive; pEC50 5.1; human; PMID 9463487)
P2X4 [P2rx4] (allosteric modulator, positive, selective; pEC50 6.6; rat; PMID 10460235)
P2X7 [P2RX7] (allosteric modulator, positive; human; PMID 22506590)

Ligand: ivermectin